enviPath rule Nitrile → CarboxylateComments:This rule handles the hydrolysis of a nitrile to a carboxylate. Some such biotransformations involve a primary amide intermediate, which is bypassed in this rule for simplification.: enviPath–The environmental contaminant biotransformation pathway resource. J Wicker, T Lorsbach, M

Gütlein, E Schmid, D Latino, S Kramer, K Fenner. Nucleic Acids Research, gkv1229
After you register, you have more permissions on
this site, e.g., can create your own
packages, submit data for review, and set access
permissions to your data.
The password must contain 8 to 30 characters
The following characters are allowed:
- Upper and lower case characters
- Digits
- Special characters _, -, +